# mitochondrial magnesium exporter 1
KEGG ortholog K28104
Symbol: MME1

Functional classification:
  KEGG Orthology (KO) > Brite Hierarchies > Protein families: genetic information processing > Mitochondrial biogenesis
  KEGG Orthology (KO) > Brite Hierarchies > Protein families: signaling and cellular processes > Transporters
  Mitochondrial biogenesis > Mitochondrial quality control factors > Mitochondrial dynamics > Retention of mitochondria
  Transporters > Other transporters > Electrochemical potential-driven transporters

Genes in model organisms:
  Drosophila melanogaster (fruit fly): MME1

Cross-references:
  GO: 0015095
  TC: 2.A.29.8.15

References:
  Cui Y et al. A novel Drosophila mitochondrial carrier protein acts as a Mg(2+) exporter in fine-tuning mitochondrial Mg(2+) homeostasis. Biochim Biophys Acta 1863:30-9 (2016) doi:10.1016/j.bbamcr.2015.10.004
